A mathematical model


Rules and equations
- d(TCout)/dt = Cout * time
- d(Area_in)/dt = Cin
- d(Area_out)/dt = Cout
- Tbar_in = {TCin / Area_in if Area_in > 0; otherwise 0}
- Tbar_out = {TCout / Area_out if Area_out > 0; otherwise 0}
- Tbar_sys = Tbar_out - Tbar_in
- d(C)/dt = F / V * (Cin - C) - G / V * C
- Cout = C
- Canalytic = (F * Cin - (F * (Cin - C0) - G * C0) * exp((F + G) * time / V * (-1))) / (F + G)
- Q = V * C * 1000
- d(Qintegral)/dt = (F * (Cin - Cout) - G * C) * 1000
- d(TCin)/dt = Cin * time

Parameters
Area_in = 0 mM*sec; V = 0.05 ml; Cin mM; Qintegral nmol; G = 0.01 ml/sec; F = 0.01 ml/sec; TCout = 0 mM*sec^2; C mM; Area_out = 0 mM*sec; C0 = 0 mM; TCin = 0 mM*sec^2

Initial assignments
- C = C0
- Qintegral = V * C0 * 1000

This is Comp1FlowDecayPlus_0 (Physiome JSim model).



MODEL NUMBER: 0283 MODEL NAME: Comp1FlowDecayPlus SHORT DESCRIPTION: Models single compartment with inflowing and outflowing concentration of a single substance which undergoes decay. End of code. Diagram
+-----------------------------+ F*Cin ---> G (decay) C ---> F*Cout (flow) | V(volume) | Cout = C | instantaneously well mixed | +-----------------------------+
DETAILED DESCRIPTION: A Flow carries an inflow concentration, Cin, into a one compartment model with a given Volume. Cin is constantly and instantaneously well mixed becoming C, the concentration in the compartment. C empties out of the compartment and is designated Cout. G is a clearance rate. For a constant concentration of inflowing material the analytic solution is given.
SHORTCOMINGS/GENERAL COMMENTS: - None.
KEY WORDS:
Course, compartment, compartmental, tutorial, flow, decay, clearance, Comp1FlowDecay, Comp1FlowDecayPlus, Comp1FlowDecayPhysiologicalVersion
REFERENCES: None.
REVISION HISTORY:
JSim SOFTWARE COPYRIGHT AND REQUEST FOR ACKNOWLEDGMENT OF USE:
JSim software was developed with support from NIH grants HL088516, and HL073598. Please cite these grants in any publication for which this software is used and send one reprint of published abstracts or articles to the address given below. Academic use is unrestricted. Software may be copied so long as this copyright notice is included.
Contact Information:
The National Simulation Resource, Director J. B. Bassingthwaighte, Department of Bioengineering, University of Washington, Seattle, WA 98195-5061